One subsystem of iRC1080, a genome-scale metabolic model of Chlamydomonas reinhardtii: 1 reaction and 3 genes.

1. Aspartate transaminase, EC 2.6.1.1
   2-Oxoglutarate + L-Aspartate <-> L-Glutamate + Oxaloacetate  (mitochondria)
   Genes: CRv4_Au5_s2_g8757_t1 or CRv4_Au5_s2_g9246_t1 or CRv4_Au5_s6_g12556_t1
   Rhea 21824, 21827; KEGG R00355; MetaNetX MNXR96079

Genes: CRv4_Au5_s2_g8757_t1, CRv4_Au5_s2_g9246_t1, CRv4_Au5_s6_g12556_t1

Subsystem: Carbon fixation;Glutamate metabolism;Alanine and aspartate metabolism